RNA-3-prime-P-cyclase-L-lysine-guanylate (cpd36537) in ModelSEED biochemistry

formula C16H19N8O8PR2, charge 0; SMILES *[NH2+][C@@H](Cc1cn(P(=O)([O-])OC[C@H]2O[C@@H](n3cnc4c(=O)[nH]c(N)nc43)[C@H](O)[C@@H]2O)cn1)C(*)=O

Synonyms: N(pros)-(5'-guanosyl-phosphono)-L-histidine residue; a 5'-guanosyl [RNA 3'-phosphate cyclase]-Ntau-phosphono-L-histidine

MetaCyc RNA-3-prime-P-cyclase-L-lysine-guanylate; ChEBI 176906

Formed in:
- GTP + Protein-Histidines <=> PPi + H+ + RNA-3-prime-P-cyclase-L-lysine-guanylate (rxn48406)
Consumed in:
- 2 H+ + 3-Prime-Phosphate-Terminated-RNAs + RNA-3-prime-P-cyclase-L-lysine-guanylate <=> Protein-Histidines + RNA-with-3-prime-pp-5-prime-G-cap (rxn45717)